# ttm-5, Protein TTM-5 (Caenorhabditis elegans)

Lipid-related gene in the LIPID MAPS Proteome Database (LMP007937). Gene ID 173327. UniProt G5EC63.

Synonyms: CELE_Y54E5A.1
Alternate names: Protein TTM-5
EC Number: 1.-.-.-
Function: Bifunctional enzyme which acts as both a sphingolipid delta(4)-desaturase and a sphingolipid C4-hydroxylase. {ECO:0000250}.
Pathway: Lipid metabolism; sphingolipid metabolism.
Similarity: Belongs to the fatty acid desaturase family. DEGS subfamily. {ECO:0000305}.
Subcellular Location: Membrane {ECO:0000305}; Multi-pass membrane protein {ECO:0000305}.
KEGG pathways: Metabolic pathways; Sphingolipid metabolism
Reactome pathways: Sphingolipid de novo biosynthesis; Sphingolipid metabolism
GO function: oxidoreductase activity, acting on paired donors, with incorporation or reduction of molecular oxygen (IEA)
GO process: sphingolipid biosynthetic process (IEA)
GO component: integral component of membrane (IEA)
Domains: Fatty acid desaturase, type 1; Sphingolipid delta4-desaturase; Sphingolipid delta4-desaturase, N-terminal